# VSIG4
Organism: Homo sapiens
Identifier: Q9Y279
Protein name: V-set and immunoglobulin domain-containing protein 4

Regulation collected from pathway and interaction resources:
DCC (Netrin receptor DCC) acts on VSIG4 [Cellinker, Wojtowicz2020; PMID 32822567]
E2F4 (Transcription factor E2F4) regulates transcription of VSIG4 [HTRIdb; PMID 17531812]
FOXP3 (Forkhead box protein P3) regulates transcription of VSIG4 [HTRIdb; PMID 20554955]
Binding partners, no direction known: C3 [HINT, HPRD, Lit-BM-17, SPIKE; PMID 16530040, 17051150, 17145710]

Intercellular roles and location: adhesion, cell adhesion, intracellular, plasma membrane, plasma membrane transmembrane, transmembrane, transmembrane predicted